Type: protein
Organism: Homo sapiens

Targets:
- [this protein] destabilizes ERBB2 by dephosphorylation at Tyr1248. PMID 27345410
- [this protein] down-regulates the activity of LYN by dephosphorylation. PMID 20564182
- [this protein] down-regulates the activity of SRC by dephosphorylation at Tyr419. PMID 25301722
- [this protein] down-regulates the activity of STAT3 by dephosphorylation at Tyr705, Ser727. PMID 24708807
- [this protein] down-regulates the activity of VCP by dephosphorylation. PMID 23533167

Regulator: PTPRO
Identifier: Q16827
Protein name: Receptor-type tyrosine-protein phosphatase O